EC 1.12.2.1: cytochrome-c3 hydrogenase (BRENDA) (part 1 of 2)
Reaction: H2 + 2 ferricytochrome c3 = 2 H+ + 2 ferrocytochrome c3
Class: Oxidoreductases > Acting on hydrogen as donor > With a cytochrome as acceptor
Synonyms: cytochrome c3 hydrogenase, cytochrome c3 reductase, cytochrome hydrogenase, cytochrome-c3 hydrogenase, Fe-only hydrogenase, H2:ferricytochrome c3 oxidoreductase, H2ase, hyd B, HydAB, hydrogenase, hydrogenase, cytochrome, Hyn-1B, Hyn1 hydrogenase, HynAB-1, HysAB, [FeFe] hydrogenase, [Fe] hydrogenase, [Fe]-hydrogenase, [NiFeSe] Hase, [NiFeSe] hydrogenase, [NiFe] Hase, [NiFe] hydrogenase, [NiFe] hydrogenase 1, [NiFe]-hydrogenase
MetaCyc pathways: hydrogen oxidation I (aerobic); lactate fermentation to acetate, CO2 and hydrogen (Desulfovibrionales)

Odom, J.M.; Peck, H.D. Hydrogenase, electron-transfer proteins, and energy coupling in the sulfate-reducing bacteria Desulfovibrio (1984), Annu. Rev. Microbiol., 38, 551-592.
Organisms: Desulfovibrio desulfuricans, Desulfovibrio desulfuricans Norway 4, Desulfovibrio vulgaris, Desulfovibrio vulgaris Hildenborough, Megalodesulfovibrio gigas
Protein: Norway 4 [Desulfovibrio desulfuricans, Desulfovibrio desulfuricans Norway 4]; Hildenborough [Desulfovibrio vulgaris, Desulfovibrio vulgaris Hildenborough]
Substrates and products: H2 + ferredoxin -> H+ + reduced ferredoxin (requires the presence of cytochrome c3 for the reduction of ferredoxin) [Megalodesulfovibrio gigas]; H2 + ferricytochrome c3 -> H+ + ferrocytochrome c3 [Desulfovibrio desulfuricans, Desulfovibrio vulgaris, Megalodesulfovibrio gigas, Desulfovibrio desulfuricans Norway 4, Desulfovibrio vulgaris Hildenborough]; H2 + rubredoxin -> H+ + reduced rubredoxin (requires the presence of cytochrome c3 for the reduction of rubredoxin) [Megalodesulfovibrio gigas]
Cofactors: cytochrome c3 [Desulfovibrio desulfuricans, Desulfovibrio vulgaris]; cytochrome c3 (requires the presence of cytochrome c3 for the reduction of ferredoxin, rubredoxin and cytochrome c3) [Megalodesulfovibrio gigas]
Metals and ions: Iron (nonheme iron protein) [Megalodesulfovibrio gigas]; Iron (12.5 gatom nonheme iron and 11.5 gatom of acid-labile sulfide per mol, arranged in at least two Fe4S4 clusters of the ferredoxin type) [Desulfovibrio vulgaris]; Iron (presence of a three-iron center) [Desulfovibrio desulfuricans]; Iron (11-12 gatom of nonheme iron per molecule) [Megalodesulfovibrio gigas]; Nickel [Desulfovibrio desulfuricans]; Nickel (1 gatom of nickel per molecule) [Megalodesulfovibrio gigas]; Nickel (purified enzyme contains variable amounts of nickel, ranging from 0.1 to 0.6 gatom per mol of enzyme) [Desulfovibrio vulgaris]
Inhibitors (-): CO (reversible) [Desulfovibrio desulfuricans, Desulfovibrio vulgaris]; CO [Megalodesulfovibrio gigas]; O2 (reversible inactivation) [Desulfovibrio desulfuricans]
Localisation: membrane (bound to) [Desulfovibrio desulfuricans]; periplasm [Desulfovibrio desulfuricans, Megalodesulfovibrio gigas]
Subunits: x * 26000 + x * 62000 [Megalodesulfovibrio gigas]
Molecular weight: 26000 Da (x * 26000 + x * 62000) [Megalodesulfovibrio gigas]; 58000 Da [Desulfovibrio desulfuricans]; 62000 Da (x * 26000 + x * 62000) [Megalodesulfovibrio gigas]; 89500 Da [Megalodesulfovibrio gigas]
Oxidation stability: long exposure of the oxidized enzyme to oxygen does not irreversibly inactivate the hydrogenase. In the reduced form the hydrogenase is irreveribly inactivated [Desulfovibrio vulgaris]

Lalla-Maharajh, W.V.; Hall, D.O.; Cammack, R.; Rao, K.K. Purification and properties of the membrane-bound by hydrogenase from Desulfovibrio desulfuricans (1983), Biochem. J., 209, 445-454.
Organisms: Desulfovibrio desulfuricans, Desulfovibrio desulfuricans Norway
Protein: Norway [Desulfovibrio desulfuricans, Desulfovibrio desulfuricans Norway]
Natural substrates and products: cytochrome c3 is the natural electron acceptor [Desulfovibrio desulfuricans, Desulfovibrio desulfuricans Norway]
Substrates and products: H+ + neutral red -> H2 + oxidized neutral red [Desulfovibrio desulfuricans, Desulfovibrio desulfuricans Norway]; H+ + phenosafranine -> H2 + oxidized phenosafranine [Desulfovibrio desulfuricans]; H+ + reduced methyl viologen <=> H2 + methyl viologen (weak activity in H2-uptake assay) [Desulfovibrio desulfuricans]; H2 + benzyl viologen <=> H+ + reduced benzyl viologen [Desulfovibrio desulfuricans, Desulfovibrio desulfuricans Norway]; H2 + ferricytochrome c3 <=> H+ + ferrocytochrome c3 [Desulfovibrio desulfuricans, Desulfovibrio desulfuricans Norway]; H2 + methylene blue => H+ + reduced methylene blue (no activity in H2-evolution assay) [Desulfovibrio desulfuricans, Desulfovibrio desulfuricans Norway]
Cofactors: cytochrome c3 [Desulfovibrio desulfuricans]
Metals and ions: Iron (contains 6 iron atoms and six acid-labile sulfur groups per molecule, presence of [4Fe-4S]3+ or [3Fe-3S]3+) [Desulfovibrio desulfuricans]
Inhibitors (-): CO [Desulfovibrio desulfuricans]; KI (above 0.5 M, considerable inhibition of H2 evolution) [Desulfovibrio desulfuricans]; N-bromosuccinimide (0.07 mM, complete loss of activity) [Desulfovibrio desulfuricans]; NaCl (above 0.5 M, considerable inhibition of H2 evolution) [Desulfovibrio desulfuricans]; NaF (above 0.5 M, considerable inhibition of H2 evolution) [Desulfovibrio desulfuricans]; O2 (strong inhibition of H2 evolution from reduced methyl viologen) [Desulfovibrio desulfuricans]
Ki: Ki for CO is 1.64 kPa [Desulfovibrio desulfuricans]
KM: 0.002 mM for ferrocytochrome c3 (H2-evolution assay) [Desulfovibrio desulfuricans]; 0.003 mM for reduced methyl viologen (H2-evolution assay) [Desulfovibrio desulfuricans]; 0.08 mM for reduced benzyl viologen (H2-evolution assay) [Desulfovibrio desulfuricans]
Specific activity: 70 µmol/min/mg [Desulfovibrio desulfuricans]
Localisation: membrane (bound to) [Desulfovibrio desulfuricans]
Subunits: monomer (1 * 58000, SDS-PAGE) [Desulfovibrio desulfuricans]
Molecular weight: 58000 Da (gel filtration) [Desulfovibrio desulfuricans]
pH optimum: 6.5 (H2-evolution assay) [Desulfovibrio desulfuricans]
pH range: 5-9 (pH 5.0: about 30% of maximal activity, pH 9.0: about 35% of maximal activity) [Desulfovibrio desulfuricans]
Thermal stability: 4 °C (4 weeks, atmosphere of N2, air or H2, very little loss of activity) [Desulfovibrio desulfuricans]; 23 °C (atmosphere of N2, air or H2, 40% loss of activity after 2 weeks, complete loss of activity after 4 weeks) [Desulfovibrio desulfuricans]; 77 °C (stable below, 2 h) [Desulfovibrio desulfuricans]
Storage: 4°C, atmosphere of N2, air or H2, very little loss of activity after 4 weeks [Desulfovibrio desulfuricans]
Purification: membrane-bound enzyme [Desulfovibrio desulfuricans]

Yagi, T.; Honya, M.; Tamiya, N. Purification and properties of hydrogenases of different origins (1968), Biochim. Biophys. Acta, 153, 699-705.
Organisms: Desulfovibrio desulfuricans
Substrates and products: H+ + reduced methyl viologen -> H2 + methyl viologen; H2 + ferricytochrome c3 <=> H+ + ferrocytochrome c3; enzyme catalyzes production of H2 from Na2S2O4 in presence of cytochrome c3; enzyme can catalyze H-2H exchange in absence of added electron carriers; no reduction of ferredoxin, methylene blue or hexacyanoferrate(II) by H2
Cofactors: cytochrome c3
Inhibitors (-): CO
KM: 0.075 mM for ferrocytochrome c3 (H2-evolution reaction)
Molecular weight: 60000 Da (gel filtration)
pH optimum: 5-6 (cytochrome c3-dependent H2 evolution); 6-7 (methyl viologen-dependent H2 evolution); 6-8 (H-2H exchange); 8-9 (cytochrome c3 reduction by H2)
Thermal stability: 50 °C (10 min, H2 evolution in presence of methyl viologen, no decrease in activity); 60 °C (10 min, H2 evolution in presence of methyl viologen, 30% loss of activity); 70 °C (10 min, H2 evolution in presence of methyl viologen, 37% loss of activity); 80 °C (10 min, H2 evolution in presence of methyl viologen, 69% loss of activity); 90 °C (10 min, H2 evolution in presence of methyl viologen, 99% loss of activity); 100 °C (10 min, H2 evolution in presence of methyl viologen, complete loss of activity)

Yagi, T.; Kimura, K.; Daidoji, H.; Sakai, F.; Tamura, S.; Inokuchi, H. Properties of purified hydrogenase from the particulate fraction of Desulfovibrio vulgaris, Miyazaki (1976), J. Biochem., 79, 661-671.
Organisms: Desulfovibrio vulgaris, Desulfovibrio vulgaris Miyazaki
Protein: Miyazaki [Desulfovibrio vulgaris, Desulfovibrio vulgaris Miyazaki]
Substrates and products: H+ + reduced methyl viologen -> H2 + methyl viologen [Desulfovibrio vulgaris, Desulfovibrio vulgaris Miyazaki]; H2 + ferricytochrome c3 -> H+ + ferrocytochrome c3 [Desulfovibrio vulgaris, Desulfovibrio vulgaris Miyazaki]
Cofactors: cytochrome c3 [Desulfovibrio vulgaris]
Metals and ions: Iron (iron-sulfur protein, 7-9 iron atoms and 7-8 labile sulfide ions) [Desulfovibrio vulgaris]
Inhibitors (-): CO [Desulfovibrio vulgaris]; EDTA (10 mM, 10% inhibition) [Desulfovibrio vulgaris]; H2O2 [Desulfovibrio vulgaris]; NEM (2 mM; 60% inhibition) [Desulfovibrio vulgaris]; p-chloromercuribenzene sulfonate (1 mM; 87% inhibition) [Desulfovibrio vulgaris]; PCMB (0.17 mM, 35% inhibition) [Desulfovibrio vulgaris]; SDS (0.1%, 86-99% inactivation) [Desulfovibrio vulgaris]
Ki: Ki for CO is 8.9 Torr [Desulfovibrio vulgaris]
Localisation: particle-bound [Desulfovibrio vulgaris]
Subunits: dimer (1 * 28000 + 1 * 59000, SDS-PAGE) [Desulfovibrio vulgaris]
Molecular weight: 28000 Da (1 * 28000 + 1 * 59000, SDS-PAGE) [Desulfovibrio vulgaris]; 59000 Da (1 * 28000 + 1 * 59000, SDS-PAGE) [Desulfovibrio vulgaris]; 89000 Da (low-speed equilibrium sedimentation) [Desulfovibrio vulgaris]
Organic solvents: urea (9 M, 24 h, room temperature, stable) [Desulfovibrio vulgaris]

Grande, H.J.; van Berkel-Arts, A.; Bregh, J.; van Dijk, K.; Veeger, C. Kinetic properties of hydrogenase isolated from Desulfovibrio vulgaris (Hildenborough) (1983), Eur. J. Biochem., 131, 81-88.
Organisms: Desulfovibrio vulgaris
Substrates and products: H+ + ferrocytochrome c3 -> H2 + ferricytochrome c3; H2 + ferricytochrome c3 -> H+ + ferrocytochrome c3
Cofactors: cytochrome c3
Inhibitors (-): dimethyl sulfoxide
pH optimum: 6 (H2 production)

Castro, M.J.M.; Cabral, J.M.S. Kinetic studies of hydrogenase in AOT reversed micelles (1989), Enzyme Microb. Technol., 11, 6-11.
Organisms: Megalodesulfovibrio gigas
Substrates and products: H2 + ferricytochrome c3 -> H+ + ferrocytochrome c3
Cofactors: cytochrome c3
KM: kinetic studies of hydrogenase in sodium di-2-ethylhexylsulfosuccinate reversed micelles
Stability: sodium di-2-ethylhexylsulfosuccinate seems to denaturate the enzyme

Castro, M.J.M.; Cabral, J.M.S. Stability of hydrogenase in AOT reversed micelles (1989), Enzyme Microb. Technol., 11, 668-672.
Organisms: Megalodesulfovibrio gigas
Substrates and products: H2 + ferricytochrome c3 -> H+ + ferrocytochrome c3; H2 + methyl viologen -> H+ + reduced methyl viologen
Cofactors: cytochrome c3
Stability: operational stability of enzyme encapsulated in sodium dioctylsulfosuccinate reversed micelles and dependence of stability on the water content, enzyme concentration, pH, temperature and organic solvents, deactivation is strongly dependent on the cohesion of the micellar aggregates containing the enzyme
Organic solvents: dodecane (t1/2: 2.9 h); hexane (t1/2: 13.1 h); isooctane (t1/2: 9.5 h)

Higuchi, Y.; Yasuoka, N.; Kakudo, M.; Katsube, Y.; Yagi, T.; Inokuchi, H. Single crystals of hydrogenase from Desulfovibrio vulgaris Miyazaki F (1987), J. Biol. Chem., 262, 2823-2825.
Organisms: Desulfovibrio vulgaris
Substrates and products: H2 + ferricytochrome c3 -> H+ + ferrocytochrome c3
Cofactors: cytochrome c3
Crystal structure: crystallization by vapor diffusion method with polyethylene glycol or 2-methyl-2,4-pentanediol as precipitating agents. Seeding procedure is necessary to grow an X-ray grade crystal

Rieder, R.; Cammack, R.; Hall, D.O. Purification and properties of the soluble hydrogenase from Desulfovibrio desulfuricans (strain Norway 4) (1984), Eur. J. Biochem., 145, 637-643.
Organisms: Desulfovibrio desulfuricans, Desulfovibrio desulfuricans Norway 4
Protein: Norway 4 [Desulfovibrio desulfuricans, Desulfovibrio desulfuricans Norway 4]
Substrates and products: H2 + ferricytochrome c3 -> H+ + ferrocytochrome c3 [Desulfovibrio desulfuricans, Desulfovibrio desulfuricans Norway 4]
Cofactors: cytochrome c3 [Desulfovibrio desulfuricans]
Metals and ions: Iron (4.8 iron atoms per molecule) [Desulfovibrio desulfuricans]; Nickel (0.45 nickel atoms per molecule) [Desulfovibrio desulfuricans]; selenium (0.45 selenium atoms per molecule) [Desulfovibrio desulfuricans]
Specific activity: 250 µmol/min/mg [Desulfovibrio desulfuricans]
Localisation: membrane (bound to) [Desulfovibrio desulfuricans]; soluble [Desulfovibrio desulfuricans]
Subunits: dimer (1 * 28600 + 1 * 56400, soluble enzyme, SDS-PAGE) [Desulfovibrio desulfuricans]; dimer (1 * 27100 + 1 * 59800, membrane-bound enzyme, SDS-PAGE) [Desulfovibrio desulfuricans]
Molecular weight: 27100 Da (1 * 27100 + 1 * 59800, membrane-bound enzyme, SDS-PAGE) [Desulfovibrio desulfuricans]; 28600 Da (1 * 28600 + 1 * 56400, soluble enzyme, SDS-PAGE) [Desulfovibrio desulfuricans]; 56400 Da (1 * 28600 + 1 * 56400, soluble enzyme, SDS-PAGE) [Desulfovibrio desulfuricans]; 59800 Da (1 * 27100 + 1 * 59800, membrane-bound enzyme, SDS-PAGE) [Desulfovibrio desulfuricans]; 61000 Da (membrane-bound enzyme, gel filtration) [Desulfovibrio desulfuricans]; 67000 Da (soluble enzyme, gel filtration) [Desulfovibrio desulfuricans]
Purification: soluble enzyme [Desulfovibrio desulfuricans]

Fritz, G.; Griesshaber, D.; Seth, O.; Kroneck, P.M. Nonaheme cytochrome c, a new physiological electron acceptor for [Ni,Fe] hydrogenase in the sulfate-reducing bacterium Desulfovibrio desulfuricans Essex: primary sequence, molecular parameters, and redox properties (2001), Biochemistry, 40, 1317-1324.
Organisms: Desulfovibrio desulfuricans, Desulfovibrio desulfuricans Essex
Protein: Essex [Desulfovibrio desulfuricans, Desulfovibrio desulfuricans Essex]
Natural substrates and products: nonaheme cytochrome c is a competent physiological electron acceptor for the [Ni,Fe] hydrogenase [Desulfovibrio desulfuricans, Desulfovibrio desulfuricans Essex]
Substrates and products: H2 + ferricytochrome c <=> H+ + ferrocytochrome c [Desulfovibrio desulfuricans, Desulfovibrio desulfuricans Essex]; H2 + ferricytochrome c -> H+ + ferrocytochrome c (nonaheme cytochrome c) [Desulfovibrio desulfuricans, Desulfovibrio desulfuricans Essex]; H2 + ferricytochrome c3 <=> H+ + ferrocytochrome c3 [Desulfovibrio desulfuricans, Desulfovibrio desulfuricans Essex]; H2 + ferricytochrome c3 -> H+ + ferrocytochrome c3 (tetraheme cytochrome c3) [Desulfovibrio desulfuricans, Desulfovibrio desulfuricans Essex]; H2 + methylene blue -> H+ + reduced methylene blue [Desulfovibrio desulfuricans]
Cofactors: cytochrome c (nonaheme cytochrome c is a competent physiological electron acceptor) [Desulfovibrio desulfuricans]; cytochrome c3 (tetraheme cytochrome c3) [Desulfovibrio desulfuricans]
Metals and ions: Iron ([Ni,Fe] hydrogenase) [Desulfovibrio desulfuricans]; Nickel ([Ni,Fe] hydrogenase) [Desulfovibrio desulfuricans]
KM: 0.0126 mM for ferricytochrome c3 (tetraheme cytochrome c3) [Desulfovibrio desulfuricans]; 0.025 mM for ferricytochrome c (nonaheme cytochrome c) [Desulfovibrio desulfuricans]
Localisation: periplasm [Desulfovibrio desulfuricans]
Subunits: 2 protein bands detected by SDS-PAGE, 30500 Da and 62000 Da, cytochrome c3 has a MW of 14000 Da, determined by SDS-PAGE [Desulfovibrio desulfuricans]
Molecular weight: 76000 Da (gel filtration) [Desulfovibrio desulfuricans]

Gogotov, I.N. Hydrogenase of purple bacteria: properties and regulation of synthesis (1984), Arch. Microbiol., 140, 86-90.
Organisms: Thiocapsa roseopersicina, Thiocapsa roseopersicina Bbs
Protein: Bbs [Thiocapsa roseopersicina, Thiocapsa roseopersicina Bbs]
Natural substrates and products: a natural electron donor is a low-potential c3 cytochrome [Thiocapsa roseopersicina, Thiocapsa roseopersicina Bbs]
Substrates and products: H2 + ferricytochrome c3 -> H+ + ferrocytochrome c3 [Thiocapsa roseopersicina, Thiocapsa roseopersicina Bbs]
Cofactors: cytochrome c3 [Thiocapsa roseopersicina]
Metals and ions: Fe2+ (4 Fe2+ per mol of enzyme) [Thiocapsa roseopersicina]; Iron (4Fe-4S clusters) [Thiocapsa roseopersicina]; Ni2+ (1 Ni2+ per mol of enzyme) [Thiocapsa roseopersicina]
Localisation: cytoplasm [Thiocapsa roseopersicina]; membrane [Thiocapsa roseopersicina]
Subunits: dimer (1 * 25000 + 1 * 47000) [Thiocapsa roseopersicina]
Molecular weight: 25000 Da (1 * 25000 + 1 * 47000) [Thiocapsa roseopersicina]; 47000 Da (1 * 25000 + 1 * 47000) [Thiocapsa roseopersicina]; 68000 Da [Thiocapsa roseopersicina]
Thermal stability: 80 °C (stable below) [Thiocapsa roseopersicina]

Adams, M.W.W.; Hall, D.O. Solubilization and partial purification of the membrane-bound hydrogenase of Escherichia coli (1978), Biochem. Soc. Trans., 6, 1339-1341.
Organisms: Escherichia coli
Substrates and products: H2 + ferricytochrome c3 -> H+ + ferrocytochrome c3
Cofactors: cytochrome c3
Localisation: membrane

Aubert, C.; Brugna, M.; Dolla, A.; Bruschi, M.; Giudici-Orticoni, M.T. A sequential electron transfer from hydrogenases to cytochromes in sulfate-reducing bacteria (2000), Biochim. Biophys. Acta, 1476, 85-92.
Organisms: Desulfomicrobium norvegicum, Desulfovibrio vulgaris, Desulfovibrio vulgaris Hildenborough
Protein: Hildenborough [Desulfovibrio vulgaris, Desulfovibrio vulgaris Hildenborough]
Natural substrates and products: cytochrome c3 is the natural electron acceptor [Desulfomicrobium norvegicum]
Substrates and products: H2 + ferricytochrome c3 -> H+ + ferrocytochrome c3 [Desulfovibrio vulgaris, Desulfomicrobium norvegicum, Desulfovibrio vulgaris Hildenborough]
Cofactors: cytochrome c3 (the electron transfer between [NiFeSe] hydrogenase and octaheme cytochrome c3 is activated by tetraheme cytochrome c3, cytochrome c3 can acts as an electron shuttle between hydrogenase and polyheme cytochromes) [Desulfovibrio vulgaris, Desulfomicrobium norvegicum]
Metals and ions: Iron [Desulfovibrio vulgaris]; Iron ([NiFeSe] hydrogenase) [Desulfomicrobium norvegicum]; Nickel [Desulfovibrio vulgaris]; Nickel ([NiFeSe] hydrogenase) [Desulfomicrobium norvegicum]; selenium ([NiFeSe] hydrogenase) [Desulfomicrobium norvegicum]
KM: 0.0368 mM for ferricytochrome c3 [Desulfomicrobium norvegicum]
kcat: 38 s-1 for ferricytochrome c3 [Desulfomicrobium norvegicum]; 490 s-1 for ferricytochrome c3 [Desulfovibrio vulgaris]
Localisation: periplasm [Desulfomicrobium norvegicum]

De Luca, G.; De Philip, P.; Dermoun, Z.; Rousset, M.; Vermegljo, A. Reduction of technetium(VII) by Desulfovibrio fructosovorans is mediated by the nickel-iron hydrogenase (2001), Appl. Environ. Microbiol., 67, 4583-4587.
Organisms: Solidesulfovibrio fructosivorans
Natural substrates and products: cytochrome c3 is the natural electron acceptor
Substrates and products: H2 + ferricytochrome c3 -> H+ + ferrocytochrome c3; enzyme also exhibits high Tc(VII)-reducing activity
Cofactors: cytochrome c3
Metals and ions: Iron ([Ni,Fe] hydrogenase); Nickel ([Ni,Fe] hydrogenase)

Eng, L.H.; Lewin, M.B.M.; Neujahr, H.Y. Kinetic properties of the periplasmic hydrogenase from Desulfovibrio desulfuricans NCIMB 8372 and use in photosensitized hydrogen-production (1993), J. Chem. Technol. Biotechnol., 56, 317-324.
Organisms: Desulfovibrio desulfuricans
Substrates and products: H2 + ferricytochrome c3 -> H+ + ferrocytochrome c3
Cofactors: cytochrome c3
KM: kinetic properties of the enzyme
Localisation: periplasm

Higuchi, Y.; Yagi, T. Liberation of hydrogen sulfide during the catalytic action of Desulfovibrio hydrogenase under the atmosphere of hydrogen (1999), Biochem. Biophys. Res. Commun., 255, 295-299.
Organisms: Desulfovibrio vulgaris, Desulfovibrio vulgaris Miyazaki
Protein: Miyazaki [Desulfovibrio vulgaris, Desulfovibrio vulgaris Miyazaki]
Substrates and products: H2 + ferricytochrome c3 -> H+ + ferrocytochrome c3 [Desulfovibrio vulgaris, Desulfovibrio vulgaris Miyazaki]
Cofactors: cytochrome c3 [Desulfovibrio vulgaris]
Metals and ions: Iron (the active site is composed of a binuclear Ni-Fe complex bearing three diatomic nonprotein ligands to Fe and three bridges between the two metals, two of which are thiolate side chains of the protein moiety. The third bridging atom in the enzyme is suggested to be sulfur species. The bridging atom is liberated as H2S when the enzyme is reduced under H2 in the presence of its electron carrier cytochrome c3 or methyl viologen) [Desulfovibrio vulgaris]; Nickel (the active site is composed of a binuclear Ni-Fe complex bearing three diatomic nonprotein ligands to Fe and three bridges between the two metals, two of which are thiolate side chains of the protein moiety. The third bridging atom in the enzyme is suggested to be sulfur species. The bridging atom is liberated as H2S when the enzyme is reduced under H2 in the presence of its electron carrier cytochrome c3 or methyl viologen) [Desulfovibrio vulgaris]

Payne, R.B.; Gentry, D.M.; Rapp-Giles, B.J.; Casalot, L.; Wall, J.D. Uranium reduction by Desulfovibrio desulfuricans strain G20 and a cytochrome c3 mutant (2002), Appl. Environ. Microbiol., 68, 3129-3132.
Organisms: Desulfovibrio desulfuricans, Desulfovibrio vulgaris, Desulfovibrio vulgaris Hildenborough
Protein: strain G20 and cytochrome c3 mutant strain I2 [Desulfovibrio desulfuricans]
Substrates and products: H2 + ferricytochrome c3 -> H+ + ferrocytochrome c3 [Desulfovibrio desulfuricans, Desulfovibrio vulgaris, Desulfovibrio vulgaris Hildenborough]; lactate + ferrocytochrome c3 -> pyruvate + ferricytochrome c3 [Desulfovibrio desulfuricans]; enzyme reduces soluble uranium(VI) with ferrocytochrome c3 as electron donor to uranium(IV) forming the insoluble mineral uraninite, this reaction is impaired in a cytochrome c3 mutant strain [Desulfovibrio desulfuricans, Desulfovibrio vulgaris, Desulfovibrio vulgaris Hildenborough]; pyruvate + ferrocytochrome c3 -> lactate + ferricytochrome c3 [Desulfovibrio desulfuricans]
Specific activity: wild-type and cytochrome c3 mutant strains: reduction rates of uranium(VI) with different electron donors lactate, pyruvate, and hydrogen via essential cytochrome c3 [Desulfovibrio desulfuricans]
Source tissue: uranyl acetate or uranyl nitrate as sole electron acceptor is not sufficient for cell growth and is growth-inhibitory at higher concentrations [Desulfovibrio desulfuricans]
Variants: a cytochrome c3 mutant strain I2 is impaired in reduction of uranium(VI) utilizing electrons from donors lactate, pyruvate or hydrogen transferred via cytochrome c3, the strongest effect is senn with hydrogen as electron donor [Desulfovibrio desulfuricans]
pH optimum: 7 (assay at) [Desulfovibrio desulfuricans]
Temperature optimum: 31 °C (assay at) [Desulfovibrio desulfuricans]
Application: environmental protection (enzyme might be useful in development of a mechanism to remove contaminating uranium from groundwaters) [Desulfovibrio desulfuricans, Desulfovibrio vulgaris]

Guiral, M.; Leroy, G.; Bianco, P.; Gallice, P.; Guigliarelli, B.; Bruschi, M.; Nitschke, W.; Giudici-Orticoni, M.T. Interaction and electron transfer between the high molecular weight cytochrome and cytochrome c3 from Desulfovibrio vulgaris Hildenborough: kinetic, microcalorimetric, EPR and electrochemical studies (2005), Biochim. Biophys. Acta, 1723, 45-54.
Organisms: Desulfovibrio vulgaris, Desulfovibrio vulgaris Hildenborough
Natural substrates and products: H2 + ferricytochrome c3 <=> H+ + ferrocytochrome c3 (part of an electron transport chain that mediates electronic coupling between periplasmic hydrogen oxidation and cytosolic sulfate reduction) [Desulfovibrio vulgaris, Desulfovibrio vulgaris Hildenborough]
Substrates and products: H2 + ferricytochrome c3 <=> H+ + ferrocytochrome c3 (13 kDa tetraheme cytochrome c3 forms a complex with a hexadecaheme high molecular weight cytochrome c, i.e. Hmc) [Desulfovibrio vulgaris, Desulfovibrio vulgaris Hildenborough]; H2 + ferricytochrome Hmc <=> H+ + ferrocytochrome Hmc (13 kDa tetraheme cytochrome c3 forms a complex with a hexadecaheme high molecular weight cytochrome c, i.e. Hmc) [Desulfovibrio vulgaris, Desulfovibrio vulgaris Hildenborough]; H2 + [Fe] hydrogenase-cytochrome c3 complex <=> ? [Desulfovibrio vulgaris, Desulfovibrio vulgaris Hildenborough]; H2 + [Fe] hydrogenase-cytochrome Hmc complex <=> ? [Desulfovibrio vulgaris]; H2 +[Fe] hydrogenase-cytochrome c3-cytochrome Hmc complex <=> ? [Desulfovibrio vulgaris, Desulfovibrio vulgaris Hildenborough]
KM: steady-state kinetics of the enzymatic reaction, kinetics of electron transfer between cytochrome c Hmc and cytochrome c3, sigmoidal kinetics for cytochrome c3 reduction [Desulfovibrio vulgaris]; 0.006 mM for [Fe] hydrogenase-cytochrome c3-cytochrome Hmc complex (pH 7.0, electron transfer kinetics) [Desulfovibrio vulgaris]; 0.032 mM for [Fe] hydrogenase-cytochrome c3 complex (pH 7.0, electron transfer kinetics) [Desulfovibrio vulgaris]; 0.04 mM for [Fe] hydrogenase-cytochrome Hmc complex (pH 7.0, electron transfer kinetics) [Desulfovibrio vulgaris]
kcat: 0.15 s-1 for [Fe] hydrogenase-cytochrome Hmc complex (pH 7.0, electron transfer kinetics) [Desulfovibrio vulgaris]; 2.3 s-1 for [Fe] hydrogenase-cytochrome c3-cytochrome Hmc complex (pH 7.0, electron transfer kinetics) [Desulfovibrio vulgaris]; 462 s-1 for [Fe] hydrogenase-cytochrome c3 complex (pH 7.0, electron transfer kinetics) [Desulfovibrio vulgaris]
Localisation: periplasm [Desulfovibrio vulgaris]
Molecular weight: 13000 Da (cytochrome c3) [Desulfovibrio vulgaris]
pH optimum: 7 (assay at) [Desulfovibrio vulgaris]
Names used: [Fe] hydrogenase [Desulfovibrio vulgaris]

ElAntak, L.; Morelli, X.; Bornet, O.; Hatchikian, C.; Czjzek, M.; Dolla, A.; Guerlesquin, F. The cytochrome c3-[Fe]-hydrogenase electron-transfer complex: structural model by NMR restrained docking (2003), FEBS Lett., 548, 1-4.
Organisms: Desulfovibrio desulfuricans
Protein: strain ATCC 7757
Substrates and products: cytochrome c3 from Desulfovibrio vulgaris strain Hildenborough, enzyme forms an electron-transfer complex with cytochrome c3 for an electron shuttle between the periplasmic enzyme and the membrane-bound cytochrome c3
Localisation: periplasm
Subunits: NMR study, structural model of the electron-transfer complex formed by enzyme and cytochrome c3, the latter with MW of 13 kDa containing 4 hemes which are associated to the distal cluster of the enzyme involving lysine residues K15, K57, K58, K60, K72, K94, K95, and K101, overview
Names used: [Fe]-hydrogenase

Bento, I.; Matias, P.M.; Baptista, A.M.; da Costa, P.N.; van Dongen, W.M.; Saraiva, L.M.; Schneider, T.R.; Soares, C.M.; Carrondo, M.A. Molecular basis for redox-Bohr and cooperative effects in cytochrome c3 from Desulfovibrio desulfuricans ATCC 27774: crystallographic and modeling studies of oxidized and reduced high-resolution structures at pH 7.6 (2004), Proteins, 54, 135-152.
Organisms: Desulfovibrio desulfuricans
Protein: ATCC 27774
Substrates and products: H2 + ferricytochrome c3 -> H+ + ferrocytochrome c3; the enzyme is associated to cytochrome c3, a tetraheme 13 kDa metalloprotein, analysis of electron binding, cooperativity effects, the Redox-Bohr effect, and thermodynamics of cytochrome c3
Cofactors: cytochrome c3 (the enzyme is associated to cytochrome c3, a tetraheme 13 kDa metalloprotein, analysis of electron binding, cooperativity effects, the Redox-Bohr effect, and thermodynamics of cytochrome c3)
Subunits: the enzyme is associated to cytochrome c3, a tetraheme 13 kDa metalloprotein, structure analysis, modeling study
Crystal structure: X-ray diffraction structure determination and analysis of purified reduced cytochrome C3, which is associated with the enzyme, at 0.1 M Tris-HCl, pH 7.6, and 60% PEG 400, at 1.35-1.4 A resolution, comparison to the structure of oxidized cytochrome c3 at pH 4.0, overview, modeling

Pereira, P.M.; Teixeira, M.; Xavier, A.V.; Louro, R.O.; Pereira, I.A. The Tmc complex from Desulfovibrio vulgaris hildenborough is involved in transmembrane electron transfer from periplasmic hydrogen oxidation (2006), Biochemistry, 45, 10359-10367.
Organisms: Desulfovibrio vulgaris, Desulfovibrio vulgaris Hildenborough
Organism: Hildenborough []

Yahata, N.; Saitoh, T.; Takayama, Y.; Ozawa, K.; Ogata, H.; Higuchi, Y.; Akutsu, H. Redox interaction of cytochrome c3 with [NiFe] hydrogenase from Desulfovibrio vulgaris Miyazaki F (2006), Biochemistry, 45, 1653-1662.
Organisms: Desulfovibrio vulgaris, Desulfovibrio vulgaris Miyazaki F
Substrates and products: H2 + ferricytochrome c -> H+ + ferrocytochrome c [Desulfovibrio vulgaris, Desulfovibrio vulgaris Miyazaki F]; H2 + ferricytochrome c3 -> H+ + ferrocytochrome c3 (the positive charges of Lys60, Lys72, Lys95, and Lys101 around heme 4 are important for formation of the transient complex with [NiFe] hydrogenase in the initial stage of the cytochrome c3 reduction. Reaction with wild-type and mutant cytochrome c3) [Desulfovibrio vulgaris, Desulfovibrio vulgaris Miyazaki F]; H2 + mutant cytochrome c K101M <=> ? [Desulfovibrio vulgaris]; H2 + mutant cytochrome c K15M <=> ? [Desulfovibrio vulgaris]; H2 + mutant cytochrome c K26M <=> ? [Desulfovibrio vulgaris]; H2 + mutant cytochrome c K57M <=> ? [Desulfovibrio vulgaris]; H2 + mutant cytochrome c K58M <=> ? [Desulfovibrio vulgaris]; H2 + mutant cytochrome c K60M <=> ? [Desulfovibrio vulgaris]; H2 + mutant cytochrome c K72M <=> ? [Desulfovibrio vulgaris]; H2 + mutant cytochrome c K94M <=> ? [Desulfovibrio vulgaris]; H2 + mutant cytochrome c K95M <=> ? [Desulfovibrio vulgaris]; H2 + mutant cytochrome c Y65A <=> ? [Desulfovibrio vulgaris]; H2 + mutant cytochrome c Y66L <=> ? [Desulfovibrio vulgaris]; H2 + mutant cytochrome c3 K101M <=> ? [Desulfovibrio vulgaris, Desulfovibrio vulgaris Miyazaki F]; H2 + mutant cytochrome c3 K10M <=> ? [Desulfovibrio vulgaris, Desulfovibrio vulgaris Miyazaki F]; H2 + mutant cytochrome c3 K15M <=> ? [Desulfovibrio vulgaris, Desulfovibrio vulgaris Miyazaki F]; H2 + mutant cytochrome c3 K26M <=> ? [Desulfovibrio vulgaris]; H2 + mutant cytochrome c3 K57M <=> ? [Desulfovibrio vulgaris]; H2 + mutant cytochrome c3 K58M <=> ? [Desulfovibrio vulgaris]; H2 + mutant cytochrome c3 K60M <=> ? [Desulfovibrio vulgaris]; H2 + mutant cytochrome c3 K72M <=> ? [Desulfovibrio vulgaris]; H2 + mutant cytochrome c3 K94M <=> ? [Desulfovibrio vulgaris]; H2 + mutant cytochrome c3 K95M <=> ? [Desulfovibrio vulgaris]; H2 + mutant cytochrome c3 Y65A <=> ? [Desulfovibrio vulgaris]; H2 + mutant cytochrome c3 Y66L <=> ? [Desulfovibrio vulgaris]
Cofactors: heme [Desulfovibrio vulgaris]
KM: 0.0022 mM for mutant cytochrome c3 Y65A (25°C, pH 7.0, mutant cytochrome c3 Y65A) [Desulfovibrio vulgaris]; 0.0026 mM for ferricytochrome c (25°C, pH 7.0, wild-type cytochrome c3) [Desulfovibrio vulgaris]; 0.0027 mM for mutant cytochrome c3 K10M (25°C, pH 7.0, mutant cytochrome c3 K10M) [Desulfovibrio vulgaris]; 0.003 mM for mutant cytochrome c3 K26M (25°C, pH 7.0, mutant cytochrome c3 K26M) [Desulfovibrio vulgaris]; 0.0043 mM for mutant cytochrome c3 Y66L (25°C, pH 7.0, mutant cytochrome c3 Y66L) [Desulfovibrio vulgaris]; 0.0045 mM for mutant cytochrome c3 K15M (25°C, pH 7.0, mutant cytochrome c3 K15M) [Desulfovibrio vulgaris]; 0.0051 mM for mutant cytochrome c3 K57M (25°C, pH 7.0, mutant cytochrome c3 K57M) [Desulfovibrio vulgaris]; 0.0057 mM for mutant cytochrome c3 K58M (25°C, pH 7.0, mutant cytochrome c3 K58M) [Desulfovibrio vulgaris]; 0.0057 mM for mutant cytochrome c3 K94M (25°C, pH 7.0, mutant cytochrome c3 K94M) [Desulfovibrio vulgaris]; 0.0067 mM for mutant cytochrome c3 K72M (25°C, pH 7.0, mutant cytochrome c3 K72M) [Desulfovibrio vulgaris]; 0.0073 mM for mutant cytochrome c3 K95M (25°C, pH 7.0, mutant cytochrome c3 K95M) [Desulfovibrio vulgaris]; 0.0099 mM for mutant cytochrome c3 K101M (25°C, pH 7.0, mutant cytochrome c3 K101M) [Desulfovibrio vulgaris]; 0.0104 mM for mutant cytochrome c3 K60M (25°C, pH 7.0, mutant cytochrome c3 K60M) [Desulfovibrio vulgaris]
kcat: 42 s-1 for mutant cytochrome c K72M (25°C, pH 7.0) [Desulfovibrio vulgaris]; 44 s-1 for mutant cytochrome c K26M (25°C, pH 7.0) [Desulfovibrio vulgaris]; 45 s-1 for mutant cytochrome c K15M (25°C, pH 7.0) [Desulfovibrio vulgaris]; 45 s-1 for mutant cytochrome c K58M (25°C, pH 7.0) [Desulfovibrio vulgaris]; 45 s-1 for mutant cytochrome c K94M (25°C, pH 7.0) [Desulfovibrio vulgaris]; 45 s-1 for mutant cytochrome c K95M (25°C, pH 7.0) [Desulfovibrio vulgaris]; 46 s-1 for mutant cytochrome c K60M (25°C, pH 7.0) [Desulfovibrio vulgaris]; 47 s-1 for mutant cytochrome c Y66L (25°C, pH 7.0) [Desulfovibrio vulgaris]; 48 s-1 for mutant cytochrome c K57M (25°C, pH 7.0) [Desulfovibrio vulgaris]; 48 s-1 for mutant cytochrome c3 K10M (25°C, pH 7.0) [Desulfovibrio vulgaris]; 49 s-1 for mutant cytochrome c Y65A (25°C, pH 7.0) [Desulfovibrio vulgaris]; 49 s-1 for ferricytochrome c (25°C, pH 7.0, wild-type cytochrome c3) [Desulfovibrio vulgaris]; 51 s-1 for mutant cytochrome c K101M (25°C, pH 7.0) [Desulfovibrio vulgaris]